Ortholog: 6-deoxyerythronolide-B synthase EryAI
KEGG ortholog K10817
Symbol: eryAI
EC: 2.3.1.94

## Reactions catalysed
  Propanoyl-CoA + 6 (S)-Methylmalonyl-CoA + 6 NADPH + 6 H+ <=> 6-Deoxyerythronolide B + 7 CoA + 6 CO2 + H2O + 6 NADP+ (R00918)

## Pathways
  Biosynthesis of 12-, 14- and 16-membered macrolides (map00522)
  Type I polyketide structures (map01052)
  Metabolic pathways (map01100)
  Biosynthesis of secondary metabolites (map01110)

## Modules
  Erythromycin biosynthesis, propanoyl-CoA + methylmalonyl-CoA => deoxyerythronolide B => erythromycin A/B (M00774)

## Functional classification
  KEGG Orthology (KO) > Brite Hierarchies > Protein families: metabolism > Lipid biosynthesis proteins
  KEGG Orthology (KO) > Brite Hierarchies > Protein families: metabolism > Polyketide biosynthesis proteins
  Enzymes > 2. Transferases > 2.3  Acyltransferases > 2.3.1  Transferring groups other than aminoacyl groups > 2.3.1.94  6-deoxyerythronolide-B synthase
  Lipid biosynthesis proteins > Polyketide synthase > Modular PKS
  Polyketide biosynthesis proteins > Polyketide synthase (PKS) > Modular type I PKS > cis-AT PKS > Erythronolide PKS

## Cross-references
  GO: 0047879

## References
  Caffrey P et al. Identification of DEBS 1, DEBS 2 and DEBS 3, the multienzyme polypeptides of the erythromycin-producing polyketide synthase from Saccharopolyspora erythraea. FEBS Lett 304:225-8 (1992) PMID:1618327
  Staunton J and Wilkinson B. Biosynthesis of Erythromycin and Rapamycin. Chem Rev 97:2611-2630 (1997) doi:10.1021/cr9600316
